Compound: 12,13-DHOME
KEGG compound C14829
Also called: 12,13-DHOA; (9Z)-12,13-Dihydroxyoctadec-9-enoic acid

Properties:
Formula: C18H34O4
Exact mass: 314.2457
Mol weight: 314.46

Reactions:
12(13)-EpOME + H2O <=> 12,13-DHOME (R07121, EC 3.3.2.-)

Pathways:
Linoleic acid metabolism (map00591)

Classification:
Lipids > FA  Fatty acyls > FA01 Fatty Acids and Conjugates > FA0105 Hydroxy fatty acids
Lipids > FA  Fatty acyls > FA02 Octadecanoids > FA0200 Other Octadecanoids

Cross-references:
PubChem: 17395827
LIPIDMAPS: LMFA02000230
NIKKAJI: J470.613G
